Candidate Homo sapiens genes, from OCR of the figure and alias matching: RHO, MST1, CDH1, AMOT, LATS1, MOB2, ANKRD1

Caption: YAP mediated gene expression in liver fibrosis. Simplified scheme showing the regulation of profibrotic gene expression by YAP during liver fibrosis and attenuation of gene expression by the inhibitor VP. When the Hippo pathway is on, the active Hippo core kinase complex phosphorylates YAP on five serine residues leading to either the cytoplasmic sequestration of YAP through interaction with 14-3-3 proteins or the degradation of YAP by the proteasome. Inactivation of the Hippo core kinase complex in response to initial tissue injury or subsequent mechanotransduction abrogates YAP phosphorylation, leading to nuclear translocation of YAP, complex formation with TEAD transcription factor(s), and upregulation of profibrotic genes, such as Ctgf and Ankrd1. In cells treated with the FDA-approved drug VP, which blocks the interaction between YAP and TEADs, YAP/TEAD mediated profibrotic gene expression is blocked, thus preventing HSC activation and inhibiting or reversing the development of fibrosis. The precise mechanism leading to the activation of Hippo pathway activity in response to upstream signals during liver fibrosis remains to be determined. Potential upstream regulators including cell-cell contact, GPCRs, and integrins are shown.
Paper: Targeting Mechanotransduction at the Transcriptional Level: YAP and BRD4 Are Novel Therapeutic Targets for the Reversal of Liver Fibrosis. Altynbek Zhubanchaliyev, et al. Front Pharmacol. 2016;7:462. PMC5131002, F2
Pathway figure: YAP mediated gene expression in liver fibrosis
